Organism: Microcystis aeruginosa (strain NIES-843 / IAM M-2473)

Sub-pathway: 5-aminolevulinate from L-glutamyl-tRNA(Glu)
Step 1 of 2: Glutamyl-tRNA reductase, gene hemA (MAE_30010), UniProt B0JKN4, EC 1.2.1.70
  (S)-4-amino-5-oxopentanoate + tRNA(Glu) + NADP(+) = L-glutamyl-tRNA(Glu) + NADPH + H(+) [RHEA:12344]
  Function: Catalyzes the NADPH-dependent reduction of glutamyl-tRNA(Glu) to glutamate 1-semialdehyde (GSA).
  Evidence for the pathway: by sequence model
Step 2 of 2: Glutamate-1-semialdehyde 2,1-aminomutase, gene hemL (MAE_38680), UniProt B0JPW6, EC 5.4.3.8
  (S)-4-amino-5-oxopentanoate = 5-aminolevulinate [RHEA:14265]
  Cofactors: pyridoxal 5'-phosphate
  Location: Cytoplasm
  Evidence for the pathway: by sequence model

Sub-pathway: coproporphyrinogen-III from 5-aminolevulinate
Step 4 of 4: Uroporphyrinogen decarboxylase, gene hemE (MAE_31290), UniProt B0JL12, EC 4.1.1.37
  uroporphyrinogen III + 4 H(+) = coproporphyrinogen III + 4 CO2 [RHEA:19865]
  Location: Cytoplasm
  Evidence for the pathway: by sequence model

Pathway: protoporphyrin-IX biosynthesis (porphyrin-containing compound metabolism) in Microcystis aeruginosa (strain NIES-843 / IAM M-2473).
